Curated chemical-gene interactions, Comparative Toxicogenomics Database
Organism: Homo sapiens

The compound results in decreased activity of protein:
- CYP19A1 (PMID 12926103)

Effects on cell and tissue processes:
- the compound inhibits the reaction [Testosterone results in increased cell population proliferation], in Mammary Glands, Human, Cell Line, Tumor (PMID 8809200)

Compound: YM 511 (MeSH C096486)
